Organism: Methanococcus vannielii (strain ATCC 35089 / DSM 1224 / JCM 13029 / OCM 148 / SB)

Member: Probable deoxyhypusine synthase, gene dys (Mevan_1142), UniProt A6URC0, EC 2.5.1.46
  [eIF5A protein]-L-lysine + spermidine = [eIF5A protein]-deoxyhypusine + propane-1,3-diamine [RHEA:33299]
  Cofactors: NAD(+)
  Function: Catalyzes the NAD-dependent oxidative cleavage of spermidine and the subsequent transfer of the butylamine moiety of spermidine to the epsilon-amino group of a specific lysine residue of the eIF-5A precursor protein to form the intermediate deoxyhypusine residue.
  Evidence for the pathway: by sequence model

Pathway: eIF5A hypusination (protein modification) in Methanococcus vannielii (strain ATCC 35089 / DSM 1224 / JCM 13029 / OCM 148 / SB).
